# CelQ regulon

Organism: Streptococcus pneumoniae TIGR4
Source: RegPrecise 3
Regulator type: Transcription factor
Regulation mode: repressor
Size: 3 genes in 2 operons
Method: comparative genomics reconstruction; positions are relative to the first gene's start codon

Regulated operons:
Operon celQ
  Site: TTTTTTTATTTTTTATAAATTAA at -155 (score 6.4)
  celQ (SP_0473): Predicted cellobiose utilization transcriptional regulator, ROK family
Operon celB2-SP_0475
  Site: TTAATTTATAAAAAATAAAAAAA at -35 (score 6.4)
  celB2 (SP_0474): Cellobiose-specific PTS system, EIIC component (EC 2.7.1.69)
  SP_0475: Conserved hypothetical protein

Biological process: Cellobiose utilization
Effector: Cellobiose-6-phosphate
Regulator family: ROK
Regulator locus tag: SP_0473
Regulog: CelQ - Streptococcaceae
